ATPase expression protein 3, mitochondrial
KEGG ortholog K18155
Symbol: AEP3

[Functional classification]
* KEGG Orthology (KO) > Brite Hierarchies > Protein families: genetic information processing > Mitochondrial biogenesis
* Mitochondrial biogenesis > Mitochondrial DNA transcription, translation, and replication factors > Mitochondrial transcription and translation factors > Other mitochondrial DNA transcription and translation factors

[Genes in model organisms]
* Saccharomyces cerevisiae (budding yeast): AEP3

[References]
* Ellis TP et al. Aep3p stabilizes the mitochondrial bicistronic mRNA encoding subunits 6 and 8 of the H+-translocating ATP synthase of Saccharomyces cerevisiae. J Biol Chem 279:15728-33 (2004) doi:10.1074/jbc.M314162200
